Curated lipid reactions of one Arabidopsis thaliana enzyme (SwissLipids):

1. (9S,13S,15Z)-12-oxophyto-10,15-dienoate + NADPH + H(+) => (1S,2S)-OPC-8 + NADP(+) (RHEA:21890)

Name of this entry: OPR3 (12-oxophytodienoate reductase 3, Q9FUP0), Arabidopsis thaliana.